Ppp2r5c (MGI:MGI:1349475)
GO-CAM causal activity model. Organism: Mus musculus.

Annotated activities:
- Ppp2r5c acts causally upstream of or within proteasome-mediated ubiquitin-dependent protein catabolic process [PMID 16717086]
Other statements:
- Ppp2r5c (located in nucleus) [PMID 10781942]